Type: protein
Organism: Homo sapiens

Targets:
1. [this protein] represses the expression of MMP1 by transcriptional regulation (indirect). PMID 12960175
2. [this protein] represses the expression of MMP13 by transcriptional regulation (indirect). PMID 12960175

Regulator: CITED2
Identifier: Q99967
Protein name: Cbp/p300-interacting transactivator 2